Reaction: AH2 (MNXM1105763) + keto-L-sorbose (MNXM59041) = A (MNXM35) + D-sorbitol (MNXM736685)
Not balanced or not checked.

The same reaction in each source database:
- Rhea: D-sorbitol + A = keto-L-sorbose + AH2

Names: D-sorbitol dehydrogenase (acceptor)
EC numbers: 1.1.99.21 (D-sorbitol dehydrogenase (acceptor))
Source identifiers: Rhea 21320
MetaNetX MNXR166141
